Fatty acid beta-oxidation in Acinetobacter baumannii (strain SDF)

Class: Lipid metabolism

Member: 3-ketoacyl-CoA thiolase, gene fadA (ABSDF3221), UniProt B0VLX5, EC 2.3.1.16
  an acyl-CoA + acetyl-CoA = a 3-oxoacyl-CoA + CoA [RHEA:21564]
  Location: Cytoplasm
  Function: Catalyzes the final step of fatty acid oxidation in which acetyl-CoA is released and the CoA ester of a fatty acid two carbons shorter is formed.
  Evidence for the pathway: by sequence model
Member: Fatty acid oxidation complex subunit alpha, gene fadB (ABSDF3220), UniProt B0VLX4, EC 4.2.1.17, 5.1.2.3, 5.3.3.8, 1.1.1.35
  a (3S)-3-hydroxyacyl-CoA + NAD(+) = a 3-oxoacyl-CoA + NADH + H(+) [RHEA:22432]
  a (3S)-3-hydroxyacyl-CoA = a (2E)-enoyl-CoA + H2O [RHEA:16105]
  a 4-saturated-(3S)-3-hydroxyacyl-CoA = a (3E)-enoyl-CoA + H2O [RHEA:20724]
  (3S)-3-hydroxybutanoyl-CoA = (3R)-3-hydroxybutanoyl-CoA [RHEA:21760]
  a (3Z)-enoyl-CoA = a 4-saturated (2E)-enoyl-CoA [RHEA:45900]
  a (3E)-enoyl-CoA = a 4-saturated (2E)-enoyl-CoA [RHEA:45228]
  Function: Involved in the aerobic and anaerobic degradation of long-chain fatty acids via beta-oxidation cycle. Catalyzes the formation of 3-oxoacyl-CoA from enoyl-CoA via L-3-hydroxyacyl-CoA. It can also use D-3-hydroxyacyl-CoA and cis-3-enoyl-CoA as substrate.
  Evidence for the pathway: by sequence model
